MNXR205046: reaction in the MetaNetX namespace

Reaction: diphosphate + (5Z,8Z,11Z)-eicosatrienoyl-CoA + AMP = ATP + CoA + (5Z,8Z,11Z)-eicosatrienoate
Mass and charge balanced.
Compounds:
- diphosphate (MNXM11; chebi:33019), HO7P2, charge -3, SMILES [H]OP(=O)([O-])OP(=O)([O-])[O-]
- (5Z,8Z,11Z)-eicosatrienoyl-CoA (MNXM1371778; chebi:234423), C41H64N7O17P3S, charge -4, SMILES CCCCCCCC/C=C\C/C=C\C/C=C\CCCC(=O)SCCNC(=O)CCNC(=O)[C@H](O)C(C)(C)COP(=O)([O-])OP(=O)([O-])OC[C@H]1O[C@@H](N2C=NC3=C2N=CN=C3N)[C@H](O)[C@@H]1OP(=O)([O-])[O-]
- AMP (MNXM728294; chebi:456215), C10H12N5O7P, charge -2, SMILES NC1=NC=NC2=C1N=CN2[C@@H]1O[C@H](COP(=O)([O-])[O-])[C@@H](O)[C@H]1O
- ATP (MNXM3; chebi:30616), C10H12N5O13P3, charge -4, SMILES NC1=NC=NC2=C1N=CN2[C@@H]1O[C@H](COP(=O)([O-])OP(=O)([O-])OP(=O)([O-])[O-])[C@@H](O)[C@H]1O
- CoA (MNXM727276; chebi:57287), C21H32N7O16P3S, charge -4, SMILES CC(C)(COP(=O)([O-])OP(=O)([O-])OC[C@H]1O[C@@H](N2C=NC3=C2N=CN=C3N)[C@H](O)[C@@H]1OP(=O)([O-])[O-])[C@@H](O)C(=O)NCCC(=O)NCCS
- (5Z,8Z,11Z)-eicosatrienoate (MNXM735122; chebi:78043), C20H33O2, charge -1, SMILES CCCCCCCC/C=C\C/C=C\C/C=C\CCCC(=O)[O-]

The same reaction in each source database:
- VMH HMR_0305: ATP + Coenzyme A + 5Z,8Z,11Z-Eicosatrienoic Acid => h + AMP + Diphosphate + 5Z,8Z,11Z-Eicosatrienoyl Coenzyme A
- VMH HMR_2971: ATP + Coenzyme A + 5Z,8Z,11Z-Eicosatrienoic Acid => AMP + h + Diphosphate + 5Z,8Z,11Z-Eicosatrienoyl Coenzyme A
